Reaction: 5alpha-Dihydrotestosterone glucuronide [side 1] = 5alpha-Dihydrotestosterone glucuronide [side 2]
Mass and charge balanced. Transport between compartments.
Compounds:
- 5alpha-Dihydrotestosterone glucuronide (MNXM8181; biggM:5adtststeroneglc), C25H38O8, charge 0, SMILES C[C@]12CCC(=O)C[C@@H]1CC[C@@H]1[C@H]2CC[C@]2(C)[C@@H](O[C@@H]3O[C@H](C(=O)O)[C@@H](O)[C@H](O)[C@H]3O)CC[C@@H]12

The same reaction in each source database:
- BiGG: 5alpha-Dihydrotestosterone glucuronide [endoplasmic reticulum] = 5alpha-Dihydrotestosterone glucuronide [cytosol]
- BiGG: 5alpha-Dihydrotestosterone glucuronide [model boundary] = 5alpha-Dihydrotestosterone glucuronide [extracellular]

Names: Glucuronidated compound transport; 5alpha-Dihydrotestosterone glucuronide exchange

Source identifiers: BiGG 5ADTSTSTERONEGLCtr, BiGG EX_5adtststeroneglc_e
MetaNetX MNXR95057
